Organism: Mus musculus
Source: CORUM 5.0

Subunits:
1. Il2rg
2. Il9
3. Il9r

Complex: Il-9 receptor-Il-9 complex